n-tetradecanoyl-CoA,NADPH:O2 oxidoreductase [11-(Z) desaturating]
KEGG reaction R07217

## Equation
Tetradecanoyl-CoA + NADPH + H+ + Oxygen <=> (Z)-11-Tetradecenoyl-CoA + NADP+ + 2 H2O

## Compounds
  H2O (C00001, H2O)
  NADPH (C00005, C21H30N7O17P3)
  NADP+ (C00006, C21H29N7O17P3)
  Oxygen (C00007, O2)
  H+ (C00080, H)
  Tetradecanoyl-CoA (C02593, C35H62N7O17P3S)
  (Z)-11-Tetradecenoyl-CoA (C06737, C35H60N7O17P3S)

## Substrate-product pairs
  NADPH / NADP+ (RC00001)
  Tetradecanoyl-CoA / (Z)-11-Tetradecenoyl-CoA (RC00917)
